MNXR161977: Phospholipid: diacylglycerol acyltransferase (16:0/20:5(5Z,8Z,11Z,14Z,17Z)/16:0)

Reaction: 1,2-Diacyl-sn-glycerol(16:0/20:5(5Z,8Z,11Z,14Z,17Z)) (MNXM1091517) + Phosphatidylethanolamine(22:6(4Z,7Z,10Z,13Z,16Z,19Z)/16:0) (MNXM1093912) = 1-22:6(4Z,7Z,10Z,13Z,16Z,19Z)-2-lysophosphatidylethanolamine (MNXM1091658) + Triacylglycerol (16:0/20:5(5Z,8Z,11Z,14Z,17Z)/16:0) (MNXM1094180)
Not balanced or not checked.

The same reaction in each source database:
- BiGG PLDAGAT_PALM_EPA_PALM_PE_15_c (Phospholipid: diacylglycerol acyltransferase (16:0/20:5(5Z,8Z,11Z,14Z,17Z)/16:0)): 1-22:6(4Z,7Z,10Z,13Z,16Z,19Z)-2-lysophosphatidylethanolamine + Triacylglycerol (16:0/20:5(5Z,8Z,11Z,14Z,17Z)/16:0) = 1,2-Diacyl-sn-glycerol(16:0/20:5(5Z,8Z,11Z,14Z,17Z)) + Phosphatidylethanolamine(22:6(4Z,7Z,10Z,13Z,16Z,19Z)/16:0)
